# VEGFA (part 1 of 2)
Organism: Homo sapiens
Identifier: P15692
Protein name: Vascular endothelial growth factor A, long form

Regulation collected from pathway and interaction resources:
HIF1A (Hypoxia-inducible factor 1-alpha) activates VEGFA [ACSN, BioGRID, HINT, Wang; PMID 10403805, 11528470, 11566883, 12080085, 12829734, 13130303, 15369676, 15451019, 16716598, 16887934, 17987801, 1823643, 7539918, 7768934, 8943284, 9159130, 9278421, 9746763, 11901189, 22952674, 11486006, 15674338, 15735682]
KDR (Vascular endothelial growth factor receptor 2) acts on VEGFA [BioGRID, CellCall, CellPhoneDB, Cui2007, DIP, HINT, HPMR, HPRD, IntAct, Lit-BM-17, PhosphoPoint, SPIKE, Wang; PMID 16901919, 11333271, 20145116, 8621427, 8631822, 9556609, 12716911, 16423422, 18325345, 19818105, 20660291, 22207738, 23374253, 28303365, 30236477, 8356051, 17318185, 1417831, 16763549, 21596751, 22897854, 23583373]
ARNT (Aryl hydrocarbon receptor nuclear translocator) activates VEGFA [ACSN, Wang; PMID 10403805, 11528470, 11566883, 12080085, 12829734, 13130303, 15451019, 16716598, 16887934, 17987801, 1823643, 7539918, 7768934, 8943284, 9159130, 9278421, 9746763]
FLT1 (Vascular endothelial growth factor receptor 1) acts on VEGFA [BioGRID, CellCall, CellPhoneDB, DIP, HINT, HPMR, HPRD, IntAct, Lit-BM-17, PhosphoPoint, SPIKE, Wang; PMID 35874709, 8621427, 8631822, 10543948, 20660291, 21939755, 28111021, 33961781, 9393862, 8356051, 17051153, 17145710]
TWIST1 (Twist-related protein 1) activates VEGFA [ACSN, SPIKE; PMID 11528470, 13130303, 15640618, 16716598, 17987801, 7768934, 9278421, 16322226]
STAT3 (Signal transducer and activator of transcription 3) activates VEGFA [ACSN, Wang; PMID 11528470, 13130303, 16716598, 17987801, 7768934, 9278421]
PGF (Placenta growth factor) activates VEGFA [DIP, HPRD, Lit-BM-17, Wang; PMID 8621715, 12086892, 12796773, 25241761]
ARNT+HIF1A complex activates VEGFA [SPIKE; PMID 18314489, 7641334]
ELAVL1 (ELAV-like protein 1) activates VEGFA [SPIKE; PMID 18317686]
FOXM1 (Forkhead box protein M1) acts on VEGFA [SPIKE; PMID 18974115]
HHEX (Hematopoietically-expressed homeobox protein HHEX) acts on VEGFA [SPIKE; PMID 12791650]
MIR17HG (Putative microRNA 17 host gene protein) inhibits VEGFA [SPIKE; PMID 18320040]
NFE2L2 (Nuclear factor erythroid 2-related factor 2) acts on VEGFA [NRF2ome; PMID 20185790]
SP1 (Transcription factor Sp1) activates VEGFA [SPIKE; PMID 19147754]
VTN (Vitronectin) inhibits VEGFA [HPRD, Wang; PMID 11796824]
Signalling regulators without a cited paper, each inhibits VEGFA: ALOX15B, APP, CCND1, CXCR3, DCN, F2RL3, FBXW11, FHL2, IL10, IL13, JAK3, LIMK1, MAPKAPK2, MDK, NAB2, PNPLA2, PRKAB1, PTPN2, PTPN6, PTPRJ, RUNX3, SAG, SEM1, SOD2, SPHK1, TFPI, VHL [Wang]; MMP2, MMP9 [KEGG]
Signalling regulators without a cited paper, each activates VEGFA: BMP4, BSG, CCL2, CD40LG, COPS5, CREB1, CREBBP, CSF1, DLX4, EP300, EPAS1, EPO, ERN1, ESR1, ETS1, ETV4, FGF13, FGF7, FOS, HDAC7, HGF, HMOX1, IGF1, IL1B, IL6, JUN, MAZ, MYC, NFKB1, PDGFA, PLXND1, PTTG1, RAC1, RELA, SEMA4A, STAT1, TGFB1, VIP [Wang]; HSPG2 [KEGG]
HIF1A (Hypoxia-inducible factor 1-alpha) activates (majority of sources) or inhibits VEGFA [DoRothEA-A, ExTRI, HOCOMOCO, HTRIdb, IntAct, JASPAR, KEGG, KEGG-MEDICUS, NTNU.Curated, PAZAR, RegNetwork, SIGNOR, TFactS, TFe, TRED, TRRUST, DoRothEA confidence A; PMID 10415537, 10477681, 10611972, 10640274, 10702253, 10837481, 10882714, 10987301, 11001829, 11007955, 11056102, 11191064, 11350893, 11359907, 11486006, 11549290, 11678207, 11707426, 11749701, 11866451, 12023962, 12032158, 12052835, 12154035, 12205045, 12393646, 12433987, 12509854, 12542982, 12570801, 12612059, 12697836, 12820439, 12855680, 12963476, 14602779, 14699103, 14712484, 15039660, 15050899, 15111179, 15140752, 15156561, 15169887, 15191799, 15207747, 15277220, 15315159, 15315937, 15342781, 15382039, 15475194, 15663958, 15705785, 15735682, 15746177, 15774498, 15806152, 15838297, 15890092, 15930297, 15956714, 15983061, 16052307, 16301840, 16311927, 16357173, 16506055, 16515634, 16540671, 16543242, 16596228, 16618748, 16682453, 16750526, 16774940, 16778202, 16818499, 16854277, 16865543, 16900513, 16969516, 16971129, 16982770, 17053163, 17065555, 17085645, 17089387, 17167225, 17272396, 17322369, 17413038, 17431122, 17461470, 17470361, 17481912, 17486380, 17498666, 17557905, 17704802, 17889387, 17916562, 17947829, 17999410, 18021292, 18024476, 18027712, 18060642, 18072084, 18233956, 18289162, 18294451, 18295594, 18322419, 18339855, 18432192, 18471962, 18563715, 18572865, 18578647, 18702304, 18835464, 19020709, 19046997, 19074414, 19111391, 19238077, 19336759, 19420388, 19491109, 19502554, 19564336, 19664474, 19759417, 19819950, 19828020, 20027628, 20043814, 20127031, 20232316, 20303950, 20307196, 20432243, 20436213, 20449875, 20453883, 20489156, 20574527, 20599538, 20660740, 20724477, 20875806, 21145972, 21187066, 21258402, 21343542, 21435239, 21447827, 21731766, 21793044, 21814878, 22076197, 22306343, 22609851, 22750006, 22771629, 22789427, 22903062, 23028984, 23060442, 23086815, 23185615, 23354733, 23404377, 24347168, 24464787, 8387214, 8756616, 9178256, 9235919, 9359410, 9393757, 9398602, 9746763]
SP1 (Transcription factor Sp1) activates (majority of sources) or inhibits VEGFA [DoRothEA-A, ExTRI, HTRI, HTRIdb, NTNU.Curated, ORegAnno, PAZAR, RegNetwork, TFactS, TRED, TRRD, TRRUST, DoRothEA confidence A; PMID 10581162, 10816575, 10910082, 11007955, 11040101, 11060301, 11191053, 11232768, 11559575, 11678207, 11731421, 11904305, 11980848, 12429844, 12482909, 12509426, 12560084, 12570801, 12615726, 12644537, 12975317, 14597566, 14647449, 15026340, 15039660, 15188178, 15217947, 15302997, 15342781, 15477724, 15544046, 15582599, 15613498, 15688401, 15737464, 15883203, 15970595, 16239639, 16540671, 16638750, 16788159, 16790435, 16949073, 16982770, 18021292, 18454179, 18575762, 18632621, 19147754, 19671799, 20435036, 21115498, 22326662, 22992725, 23369005, 23506169, 23652833, 23765166, 8910439, 9264407, 9271438]
STAT3 (Signal transducer and activator of transcription 3) activates (majority of sources) or inhibits VEGFA [DoRothEA-A, ExTRI, GEREDB, HTRI, HTRIdb, IntAct, KEGG, KEGG-MEDICUS, NTNU.Curated, RegNetwork, SIGNOR, TFactS, TRED, TRRUST, DoRothEA confidence A; PMID 10744750, 11744720, 11960372, 11960378, 12545153, 12824281, 15665043, 15688401, 15735682, 16007214, 16540670, 16899623, 17169602, 17533737, 17557905, 17937859, 18021292, 18184402, 18320073, 18408167, 19020709, 19082717, 19284568, 19336759, 19880237, 20043094, 20052595, 20232316, 20236940, 20482858, 20709526, 20720018, 20880395, 20939432, 21172343, 21278793, 21344490, 21354136, 21418908, 21731766, 21733558, 22076197, 22313388, 23104276, 23756865, 23911788, 25101566]
EPAS1 (Endothelial PAS domain-containing protein 1) induces transcription of VEGFA [DoRothEA-A, ExTRI, GEREDB, HTRI, HTRIdb, IntAct, KEGG, NTNU.Curated, PAZAR, RegNetwork, TFe, TRED, TRRUST, DoRothEA confidence A; PMID 10531360, 11301389, 11350893, 11751212, 11912213, 12750296, 15156561, 15191799, 15192019, 16778202, 16900513, 16920734, 17322369, 19010893, 19080330, 20061373, 20574527, 20807755, 21057546, 21145972, 23213445, 24062466, 9113979, 9665461, 9746763]
FOSB+JUN complex induces transcription of VEGFA [DoRothEA-A, ExTRI, HTRI, NTNU.Curated, TFactS, TRRUST; PMID 10885623, 11204570, 11281649, 11353786, 11678207, 11731421, 12163680, 14602779, 15039660, 15277220, 16328781, 17341624, 18294451, 19553068, 20015448, 20432243, 23274526, 7887961, 8910439, 9256279]
FOSB+JUNB complex induces transcription of VEGFA [DoRothEA-A, ExTRI, HTRI, NTNU.Curated, TFactS, TRRUST; PMID 10885623, 11204570, 11281649, 11353786, 11678207, 11731421, 12163680, 14602779, 15039660, 15277220, 16328781, 17341624, 18294451, 19553068, 20015448, 20432243, 23274526, 7887961, 8910439, 9256279]
FOSB+JUND complex induces transcription of VEGFA [DoRothEA-A, ExTRI, HTRI, NTNU.Curated, TFactS, TRRUST; PMID 10885623, 11204570, 11281649, 11353786, 11678207, 11731421, 12163680, 14602779, 15039660, 15277220, 16328781, 17341624, 18294451, 19553068, 20015448, 20432243, 23274526, 7887961, 8910439, 9256279]
FOSL1+JUN complex induces transcription of VEGFA [DoRothEA-A, ExTRI, HTRI, NTNU.Curated, TFactS, TRRUST; PMID 10885623, 11204570, 11281649, 11353786, 11678207, 11731421, 12163680, 14602779, 15039660, 15277220, 16328781, 17341624, 18294451, 19553068, 20015448, 20432243, 23274526, 7887961, 8910439, 9256279]
FOSL1+JUNB complex induces transcription of VEGFA [DoRothEA-A, ExTRI, HTRI, NTNU.Curated, TFactS, TRRUST; PMID 10885623, 11204570, 11281649, 11353786, 11678207, 11731421, 12163680, 14602779, 15039660, 15277220, 16328781, 17341624, 18294451, 19553068, 20015448, 20432243, 23274526, 7887961, 8910439, 9256279]
FOSL1+JUND complex induces transcription of VEGFA [DoRothEA-A, ExTRI, HTRI, NTNU.Curated, TFactS, TRRUST; PMID 10885623, 11204570, 11281649, 11353786, 11678207, 11731421, 12163680, 14602779, 15039660, 15277220, 16328781, 17341624, 18294451, 19553068, 20015448, 20432243, 23274526, 7887961, 8910439, 9256279]
FOSL2+JUN complex induces transcription of VEGFA [DoRothEA-A, ExTRI, HTRI, NTNU.Curated, TFactS, TRRUST; PMID 10885623, 11204570, 11281649, 11353786, 11678207, 11731421, 12163680, 14602779, 15039660, 15277220, 16328781, 17341624, 18294451, 19553068, 20015448, 20432243, 23274526, 7887961, 8910439, 9256279]
FOSL2+JUNB complex induces transcription of VEGFA [DoRothEA-A, ExTRI, HTRI, NTNU.Curated, TFactS, TRRUST; PMID 10885623, 11204570, 11281649, 11353786, 11678207, 11731421, 12163680, 14602779, 15039660, 15277220, 16328781, 17341624, 18294451, 19553068, 20015448, 20432243, 23274526, 7887961, 8910439, 9256279]
FOSL2+JUND complex induces transcription of VEGFA [DoRothEA-A, ExTRI, HTRI, NTNU.Curated, TFactS, TRRUST; PMID 10885623, 11204570, 11281649, 11353786, 11678207, 11731421, 12163680, 14602779, 15039660, 15277220, 16328781, 17341624, 18294451, 19553068, 20015448, 20432243, 23274526, 7887961, 8910439, 9256279]
FOS+JUN complex induces transcription of VEGFA [DoRothEA-A, ExTRI, HTRI, NTNU.Curated, TFactS, TRRUST; PMID 10885623, 11204570, 11281649, 11353786, 11678207, 11731421, 12163680, 14602779, 15039660, 15277220, 16328781, 17341624, 18294451, 19553068, 20015448, 20432243, 23274526, 7887961, 8910439, 9256279]
FOS+JUNB complex induces transcription of VEGFA [DoRothEA-A, ExTRI, HTRI, NTNU.Curated, TFactS, TRRUST; PMID 10885623, 11204570, 11281649, 11353786, 11678207, 11731421, 12163680, 14602779, 15039660, 15277220, 16328781, 17341624, 18294451, 19553068, 20015448, 20432243, 23274526, 7887961, 8910439, 9256279]
FOS+JUND complex induces transcription of VEGFA [DoRothEA-A, ExTRI, HTRI, NTNU.Curated, TFactS, TRRUST; PMID 10885623, 11204570, 11281649, 11353786, 11678207, 11731421, 12163680, 14602779, 15039660, 15277220, 16328781, 17341624, 18294451, 19553068, 20015448, 20432243, 23274526, 7887961, 8910439, 9256279]
JUN complex induces transcription of VEGFA [DoRothEA-A, ExTRI, HTRI, NTNU.Curated, TFactS, TRRUST; PMID 10885623, 11204570, 11281649, 11353786, 11678207, 11731421, 12163680, 14602779, 15039660, 15277220, 16328781, 17341624, 18294451, 19553068, 20015448, 20432243, 23274526, 7887961, 8910439, 9256279]
JUN (Transcription factor Jun) activates (majority of sources) or inhibits VEGFA [DoRothEA-A, ExTRI, HTRI, HTRIdb, KEGG, KEGG-MEDICUS, NTNU.Curated, RegNetwork, TFactS, TRED, TRRD, TRRUST, DoRothEA confidence A; PMID 10885623, 11204570, 11281649, 11353786, 11678207, 11731421, 12163680, 14602779, 15039660, 15277220, 16328781, 17341624, 18294451, 19553068, 20015448, 20432243, 23274526, 7887961, 8910439, 9256279]
JUNB complex induces transcription of VEGFA [DoRothEA-A, ExTRI, HTRI, NTNU.Curated, TFactS, TRRUST; PMID 10885623, 11204570, 11281649, 11353786, 11678207, 11731421, 12163680, 14602779, 15039660, 15277220, 16328781, 17341624, 18294451, 19553068, 20015448, 20432243, 23274526, 7887961, 8910439, 9256279]
JUNB+JUND complex induces transcription of VEGFA [DoRothEA-A, ExTRI, HTRI, NTNU.Curated, TFactS, TRRUST; PMID 10885623, 11204570, 11281649, 11353786, 11678207, 11731421, 12163680, 14602779, 15039660, 15277220, 16328781, 17341624, 18294451, 19553068, 20015448, 20432243, 23274526, 7887961, 8910439, 9256279]
JUND complex induces transcription of VEGFA [DoRothEA-A, ExTRI, HTRI, NTNU.Curated, TFactS, TRRUST; PMID 10885623, 11204570, 11281649, 11353786, 11678207, 11731421, 12163680, 14602779, 15039660, 15277220, 16328781, 17341624, 18294451, 19553068, 20015448, 20432243, 23274526, 7887961, 8910439, 9256279]
JUN+JUNB complex induces transcription of VEGFA [DoRothEA-A, ExTRI, HTRI, NTNU.Curated, TFactS, TRRUST; PMID 10885623, 11204570, 11281649, 11353786, 11678207, 11731421, 12163680, 14602779, 15039660, 15277220, 16328781, 17341624, 18294451, 19553068, 20015448, 20432243, 23274526, 7887961, 8910439, 9256279]
JUN+JUND complex induces transcription of VEGFA [DoRothEA-A, ExTRI, HTRI, NTNU.Curated, TFactS, TRRUST; PMID 10885623, 11204570, 11281649, 11353786, 11678207, 11731421, 12163680, 14602779, 15039660, 15277220, 16328781, 17341624, 18294451, 19553068, 20015448, 20432243, 23274526, 7887961, 8910439, 9256279]
NFKB1 complex induces transcription of VEGFA [ExTRI, TRRUST; PMID 12160329, 15131058, 15277220, 15517885, 15856023, 16510599, 16684540, 17065555, 17407600, 17673602, 18056465, 18184402, 18396013, 20103608, 20538607, 22174951, 23185615]
NFKB1+NFKB2 complex induces transcription of VEGFA [ExTRI, TRRUST; PMID 12160329, 15131058, 15277220, 15517885, 15856023, 16510599, 16684540, 17065555, 17407600, 17673602, 18056465, 18184402, 18396013, 20103608, 20538607, 22174951, 23185615]
NFKB1+REL complex induces transcription of VEGFA [ExTRI, TRRUST; PMID 12160329, 15131058, 15277220, 15517885, 15856023, 16510599, 16684540, 17065555, 17407600, 17673602, 18056465, 18184402, 18396013, 20103608, 20538607, 22174951, 23185615]
NFKB1+RELA complex induces transcription of VEGFA [ExTRI, TRRUST; PMID 12160329, 15131058, 15277220, 15517885, 15856023, 16510599, 16684540, 17065555, 17407600, 17673602, 18056465, 18184402, 18396013, 20103608, 20538607, 22174951, 23185615]
NFKB1+RELB complex induces transcription of VEGFA [ExTRI, TRRUST; PMID 12160329, 15131058, 15277220, 15517885, 15856023, 16510599, 16684540, 17065555, 17407600, 17673602, 18056465, 18184402, 18396013, 20103608, 20538607, 22174951, 23185615]
NFKB2 complex induces transcription of VEGFA [ExTRI, TRRUST; PMID 12160329, 15131058, 15277220, 15517885, 15856023, 16510599, 16684540, 17065555, 17407600, 17673602, 18056465, 18184402, 18396013, 20103608, 20538607, 22174951, 23185615]
NFKB2+REL complex induces transcription of VEGFA [ExTRI, TRRUST; PMID 12160329, 15131058, 15277220, 15517885, 15856023, 16510599, 16684540, 17065555, 17407600, 17673602, 18056465, 18184402, 18396013, 20103608, 20538607, 22174951, 23185615]
NFKB2+RELA complex induces transcription of VEGFA [ExTRI, TRRUST; PMID 12160329, 15131058, 15277220, 15517885, 15856023, 16510599, 16684540, 17065555, 17407600, 17673602, 18056465, 18184402, 18396013, 20103608, 20538607, 22174951, 23185615]
NFKB2+RELB complex induces transcription of VEGFA [ExTRI, TRRUST; PMID 12160329, 15131058, 15277220, 15517885, 15856023, 16510599, 16684540, 17065555, 17407600, 17673602, 18056465, 18184402, 18396013, 20103608, 20538607, 22174951, 23185615]
REL complex induces transcription of VEGFA [ExTRI, TRRUST; PMID 12160329, 15131058, 15277220, 15517885, 15856023, 16510599, 16684540, 17065555, 17407600, 17673602, 18056465, 18184402, 18396013, 20103608, 20538607, 22174951, 23185615]
RELA complex induces transcription of VEGFA [ExTRI, TRRUST; PMID 12160329, 15131058, 15277220, 15517885, 15856023, 16510599, 16684540, 17065555, 17407600, 17673602, 18056465, 18184402, 18396013, 20103608, 20538607, 22174951, 23185615]
RELA+RELB complex induces transcription of VEGFA [ExTRI, TRRUST; PMID 12160329, 15131058, 15277220, 15517885, 15856023, 16510599, 16684540, 17065555, 17407600, 17673602, 18056465, 18184402, 18396013, 20103608, 20538607, 22174951, 23185615]
RELB complex induces transcription of VEGFA [ExTRI, TRRUST; PMID 12160329, 15131058, 15277220, 15517885, 15856023, 16510599, 16684540, 17065555, 17407600, 17673602, 18056465, 18184402, 18396013, 20103608, 20538607, 22174951, 23185615]
REL+RELA complex induces transcription of VEGFA [ExTRI, TRRUST; PMID 12160329, 15131058, 15277220, 15517885, 15856023, 16510599, 16684540, 17065555, 17407600, 17673602, 18056465, 18184402, 18396013, 20103608, 20538607, 22174951, 23185615]
REL+RELB complex induces transcription of VEGFA [ExTRI, TRRUST; PMID 12160329, 15131058, 15277220, 15517885, 15856023, 16510599, 16684540, 17065555, 17407600, 17673602, 18056465, 18184402, 18396013, 20103608, 20538607, 22174951, 23185615]
ESR1 (Estrogen receptor) induces transcription of VEGFA [DoRothEA-A, ExTRI, HTRI, HTRIdb, PAZAR, TRRUST, DoRothEA confidence A; PMID 10866309, 10995484, 12208749, 12400015, 14647449, 15774498, 16249470, 16267616, 17272396, 18252963, 18497067, 19398483, 19420388]
TP53 (Cellular tumor antigen p53) inhibits (majority of sources) or activates VEGFA [ExTRI, GEREDB, NTNU.Curated, RegNetwork, TFactS, TRED, TRRUST, DoRothEA confidence A; PMID 10910082, 11559575, 11971180, 15860260, 16684540, 16835303, 20639906, 21325822, 23449391, 8108142, 8521408, 9377555, 9833779]
ARNT (Aryl hydrocarbon receptor nuclear translocator) induces transcription of VEGFA [DoRothEA-A, ExTRI, KEGG, KEGG-MEDICUS, NTNU.Curated, PAZAR, TRRUST, DoRothEA confidence A; PMID 10702253, 15930297, 16774940, 17413038, 18372249, 19020709, 21814878, 22076197, 22306343, 23086815, 7641334, 8756616]
ATF4 (Cyclic AMP-dependent transcription factor ATF-4) induces transcription of VEGFA [ExTRI, GOA, HOCOMOCO, JASPAR, KEGG, ReMap, TRRUST, DoRothEA confidence A; PMID 14747470, 15788408, 18172307, 18451308, 18617696, 18829529, 20221394, 20824063, 22915762, 23649506, 23908598, 24347168]
VHL (von Hippel-Lindau disease tumor suppressor) inhibits (majority of sources) or activates VEGFA [TRRUST; PMID 10189987, 10581162, 10804089, 12539169, 12912922, 19801654, 7533661, 8625303, 8855222, 9370235, 9572397, 9689663]
NFKB1 (Nuclear factor NF-kappa-B p105 subunit) activates (majority of sources) or inhibits VEGFA [KEGG, ReMap, RegNetwork, TRED, TRRUST, DoRothEA confidence A; PMID 12160329, 15517885, 15856023, 16684540, 17407600, 17673602, 18056465, 18184402, 20103608, 20538607]
RELA (Transcription factor p65) activates (majority of sources) or inhibits VEGFA [IntAct, KEGG, TRRUST, DoRothEA confidence A; PMID 12160329, 15517885, 15856023, 16684540, 17407600, 17673602, 18056465, 18184402, 20103608, 20538607]
SP3 (Transcription factor Sp3) induces transcription of VEGFA [DoRothEA-A, ExTRI, HTRI, HTRIdb, NTNU.Curated, TRRUST, DoRothEA confidence A; PMID 10816575, 12509426, 12644537, 14597566, 14647449, 14662796, 14744778, 15477724, 20435036, 9264407]
TFAP2A (Transcription factor AP-2-alpha) induces transcription of VEGFA [DoRothEA-A, ExTRI, HTRI, HTRIdb, NTNU.Curated, ReMap, RegNetwork, TRED, TRRUST, DoRothEA confidence A; PMID 11007955, 11191053, 11731421, 12570801, 14744778, 16790435, 23506169, 8466753, 9049304]
MYC (Myc proto-oncogene protein) induces transcription of VEGFA [ExTRI, KEGG, SIGNOR, TRRUST, DoRothEA confidence A; PMID 12368264, 17785433, 18809243, 19147754, 19398483, 19738061, 22002305, 23028984]
RUNX2 (Runt-related transcription factor 2) induces transcription of VEGFA [ExTRI, GEREDB, NTNU.Curated, SIGNOR, TRRUST, DoRothEA confidence D; PMID 15107836, 16166639, 19509297, 19915614, 21793044, 22351759, 22641097, 22828990]
SMAD3 (SMAD family member 3) induces transcription of VEGFA [ARACNe-GTEx, ExTRI, GEREDB, NTNU.Curated, RegNetwork, TFactS, TRED, TRRUST, DoRothEA confidence A; PMID 11486006, 15188178, 15191565, 15629128, 18952601, 20631490, 21057546, 22740248]

Intercellular roles and location: extracellular, intracellular, ligand, receptor, secreted, transmembrane
SIGNOR pathways: NOTCH Signaling; Pancreatic ductal adenocarcinoma (PDA); VEGF Signaling